Organism: Staphylococcus aureus (strain USA300)

Sub-pathway: N-formimidoyl-L-glutamate from L-histidine
Step 1 of 3: Histidine ammonia-lyase, gene hutH (SAUSA300_0008), UniProt Q2FKP8, EC 4.3.1.3
  L-histidine = trans-urocanate + NH4(+) [RHEA:21232]
  Location: Cytoplasm
  Evidence for the pathway: by sequence model
Step 3 of 3: Imidazolonepropionase, gene hutI (SAUSA300_2277), UniProt Q2FEG6, EC 3.5.2.7
  4-imidazolone-5-propanoate + H2O = N-formimidoyl-L-glutamate [RHEA:23660]
  Cofactors: Zn(2+), Fe(3+)
  Location: Cytoplasm
  Evidence for the pathway: by sequence model

Sub-pathway: L-glutamate from N-formimidoyl-L-glutamate (hydrolase route)
Step 1 of 1: Formimidoylglutamase, gene hutG (SAUSA300_2281), UniProt Q2FEG2, EC 3.5.3.8
  N-formimidoyl-L-glutamate + H2O = formamide + L-glutamate [RHEA:22492]
  Cofactors: Mn(2+)
  Evidence for the pathway: by sequence model

Pathway: L-histidine degradation into L-glutamate (amino-acid degradation) in Staphylococcus aureus (strain USA300).
